SPECC1
Organism: Homo sapiens
Identifier: Q5M775
Protein name: Cytospin-B

Regulation collected from pathway and interaction resources:
AR (Androgen receptor) regulates transcription of SPECC1 [HTRIdb; PMID 20610535]

Intercellular roles and location: intracellular